Equation: quercetin + O2 = 2-(3,4-dihydroxybenzoyloxy)-4,6-dihydroxybenzoate + CO
Left side:
- quercetin [quercetin-7-olate]: CHEBI:57694; formula C15H9O7, charge -1; SMILES O=c1c(O)c(-c2ccc(O)c(O)c2)oc2cc([O-])cc(O)c12
- O2 [dioxygen]: CHEBI:15379; formula O2, charge 0; SMILES O=O
Right side:
- 2-(3,4-dihydroxybenzoyloxy)-4,6-dihydroxybenzoate: CHEBI:57628; formula C14H9O8, charge -1; SMILES O=C(Oc1cc(O)cc(O)c1C(=O)[O-])c1ccc(O)c(O)c1
- CO [carbon monoxide]: CHEBI:17245; formula CO, charge 0; SMILES [C-]#[O+]
Reaction SMILES (left to right): O=C1C(O)=C(C2=CC(O)=C(O)C=C2)OC2=C1C(O)=CC([O-])=C2.O=O>>O=C([O-])C1=C(OC(=O)C2=CC=C(O)C(O)=C2)C=C(O)C=C1O.[C-]#[O+]
Status: approved, chemically balanced.

Enzymes curated in Swiss-Prot (19 proteins, 16 organisms):
- Escherichia coli (strain K12): yhhW (P46852; experimental; PMID:15951572)
- Homo sapiens (Human): PIR (O00625; experimental; PMID:15951572)
- Aspergillus japonicus: (Q7SIC2)
- Bacillus subtilis (strain 168): qdoI (P42106)
- Escherichia coli O157:H7: yhhW (P58116)
- Mus musculus (Mouse): Pir (Q9D711; by similarity)
- Mycobacterium bovis (strain ATCC BAA-935 / AF2122/97): BQ2027_MB0187C (P65725)
- Mycobacterium tuberculosis (strain ATCC 25618 / H37Rv): Rv0181c (P9WI85)
- Mycobacterium tuberculosis (strain CDC 1551 / Oshkosh): MT0190 (P9WI84)
- Pasteurella multocida (strain Pm70): PM1685 (Q9CKD7)
- Pseudomonas aeruginosa (strain ATCC 15692 / DSM 22644 / CIP 104116 / JCM 14847 / LMG 12228 / 1C / PRS 101 / PAO1): PA3240 (Q9HZ00); PA2418 (Q9I163); PA1210 (Q9I4C8); PA1205 (Q9I4D3)
- Rattus norvegicus (Rat): Pir (Q5M827)
- Synechocystis sp. (strain ATCC 27184 / PCC 6803 / Kazusa): sll1773 (P73623)
- Thermoplasma acidophilum (strain ATCC 25905 / DSM 1728 / JCM 9062 / NBRC 15155 / AMRC-C165): Ta0133 (Q9HLU2)
- Vibrio cholerae serotype O1 (strain ATCC 39315 / El Tor Inaba N16961): VC_A0969 (Q9KKY1)
- Zymomonas mobilis subsp. mobilis (strain ATCC 31821 / ZM4 / CP4): ZMO1337 (Q9XBR7)

Literature: PMID:14741339, PMID:15951572, PMID:5579942, PMID:12486225

Enzyme classification: EC 1.13.11.24, quercetin 2,3-dioxygenase
Gene Ontology function: GO:0008127 quercetin 2,3-dioxygenase activity
Cross-references: EcoCyc QUERCETIN-23-DIOXYGENASE-RXN; MetaCyc QUERCETIN-23-DIOXYGENASE-RXN; Reactome R-HSA-8953398.3; KEGG R02156
Rhea entry RHEA:15381.
